Curated chemical-gene interactions, Comparative Toxicogenomics Database
Organism: Rattus norvegicus

Effects on cell and tissue processes:
- the compound results in increased cellular metabolic process, in Embryo, Mammalian, Cerebral Cortex, Neurons, Cells, Cultured (PMID 31104297)

Compound: delta-8-tetrahydrocannabinol (MeSH C035731)
